One subsystem of Curated model of A. baumannii AYE (BioModels MODEL2406250007), a genome-scale metabolic model of Acinetobacter baumannii AYE: 1 reaction and 8 genes.

reaction | equation | compartment | EC | gene rule | PMID
TRIACP | 5 Malonyl-[acyl-carrier protein] + 10 NADPH + Propanoyl-ACP → 5 Acyl carrier protein + 5 CO2 + 10 NADP+ + Tridecanoyl-ACP | cytosol | - | ABAYE_RS07935 or ABAYE_RS08850 or ABAYE_RS11380 or (ABAYE_RS14915 and ABAYE_RS16180 and ABAYE_RS14690 and ABAYE_RS12850 and ABAYE_RS08270) | -

Subsystem: Fatty acid biosynthesis           (tridecanoic acid; c13:0)